(R)-camphor biosynthesis: steps and enzymes across species

Class: Terpene metabolism. Curated in 1 organisms.

Members:
- (+)-bornyl diphosphate synthase, chloroplastic (EC 5.5.1.8, 4.2.3.121, 4.2.3.116), 1 protein: (2E)-geranyl diphosphate = (2S,4R)-bornyl diphosphate; (2E)-geranyl diphosphate = (1R,4S)-camphene + diphosphate; (2E)-geranyl diphosphate = (1R,5R)-alpha-pinene + diphosphate
